Pathway figure: The currently proposed cercosporin biosynthetic pathway
Paper: Molecular Characterization of the Cercosporin Biosynthetic Pathway in the Fungal Plant Pathogen Cercospora nicotianae. Adam G. Newman, et al. J Am Chem Soc. ;138(12):4219-4228. PMC5129747, F1
Candidate Homo sapiens genes, from OCR of the figure and alias matching: CTBS

Caption: The currently proposed cercosporin biosynthetic pathway. (a) The cercosporin toxin biosynthetic (CTB) gene cluster has been identified in C. nicotianae. (b) The proposed cercosporin biosynthesis hinges upon the formation of carboxylic acid 5 by the NR-PKS CTB1. The direct product of CTB1 is nor-toralactone (6), precluding the proposed biosynthetic scheme.
